A KEGG ortholog group

This ortholog is PRKC apoptosis WT1 regulator protein.
KEGG ortholog K29092
Symbol: PAWR
